hypothetical protein (PA1944)

Organism: Pseudomonas aeruginosa PAO1
Location: Cytoplasmic
Specific function: catalytic activity, metal ion binding, ATP binding

Gene Ontology:
Function: catalytic activity; metal ion binding; ATP binding